3',4'-dimethoxy-alpha-naphthoflavone
Mus musculus, Comparative Toxicogenomics Database, MeSH C557505

3',4'-dimethoxy-alpha-naphthoflavone results in increased expression of mRNA:
- Ahr (PMID 21493753)
